# VIP and PACAP receptors
Organism: Homo sapiens
Source: GPCRdb, subfamily

Members (3):
1. ADCYAP1R1, VIPR1, VIPR2